L-leucine biosynthesis in Rhodococcus erythropolis (strain PR4 / NBRC 100887)

Class: Amino-acid biosynthesis

Sub-pathway: L-leucine from 3-methyl-2-oxobutanoate
Step 2 of 4: 3-isopropylmalate dehydratase small subunit, gene leuD (RER_24090), UniProt C0ZXN2, EC 4.2.1.33
  (2R,3S)-3-isopropylmalate = (2S)-2-isopropylmalate [RHEA:32287]
  Evidence for the pathway: by sequence model
Step 3 of 4: 3-isopropylmalate dehydrogenase, gene leuB (RER_24010), UniProt C0ZXM4, EC 1.1.1.85
  (2R,3S)-3-isopropylmalate + NAD(+) = 4-methyl-2-oxopentanoate + CO2 + NADH [RHEA:32271]
  Cofactors: Mg(2+), Mn(2+)
  Location: Cytoplasm
  Function: Catalyzes the oxidation of 3-carboxy-2-hydroxy-4-methylpentanoate (3-isopropylmalate) to 3-carboxy-4-methyl-2-oxopentanoate. The product decarboxylates to 4-methyl-2 oxopentanoate.
  Evidence for the pathway: by sequence model
